L-valine biosynthesis in Gillisella ampelina (strain ATCC BAA-846 / DSM 112012 / S4) (Agrobacterium vitis)

Class: Amino-acid biosynthesis

Sub-pathway: L-valine from pyruvate
Step 2 of 4: Ketol-acid reductoisomerase (NADP(+)), gene ilvC (Avi_2778), UniProt B9JXM6, EC 1.1.1.86
  (2R)-2,3-dihydroxy-3-methylbutanoate + NADP(+) = (2S)-2-acetolactate + NADPH + H(+) [RHEA:22068]
  (2R,3R)-2,3-dihydroxy-3-methylpentanoate + NADP(+) = (S)-2-ethyl-2-hydroxy-3-oxobutanoate + NADPH + H(+) [RHEA:13493]
  Cofactors: Mg(2+)
  Evidence for the pathway: by sequence model
Step 3 of 4: Dihydroxy-acid dehydratase, gene ilvD (Avi_2414), UniProt B9JWU3, EC 4.2.1.9
  (2R)-2,3-dihydroxy-3-methylbutanoate => 3-methyl-2-oxobutanoate + H2O [RHEA:24809]
  (2R,3R)-2,3-dihydroxy-3-methylpentanoate => (S)-3-methyl-2-oxopentanoate + H2O [RHEA:27694]
  Cofactors: [2Fe-2S] cluster, Mg(2+)
  Evidence for the pathway: by sequence model
